EC 1.5.99.12, cytokinin dehydrogenase (SABIO-RK enzyme)
Other names: OsCKX2; CKX; N6-dimethylallyladenine:acceptor oxidoreductase; N6-dimethylallyladenine:(acceptor) oxidoreductase; 6-N-dimethylallyladenine:acceptor oxidoreductase; cytokinin oxidase/dehydrogenase
Class: Oxidoreductases > Acting on the CH-NH group of donors > With other acceptors

Reactions measured:
- H2O + Acceptor + N6-(delta2-Isopentenyl)-adenine <-> Adenine + Reduced acceptor + 3-Methylbut-2-enal
- H2O + 2,3-Dimethoxy-5-methyl-1,4-benzoquinone + 2-Hydroxybenzyladenine <-> Adenine + Reduced acceptor + Salicylaldehyde
- H2O + O2 + 2-Hydroxybenzyladenine <-> H2O + Adenine + Salicylaldehyde
- H2O + 2,3-Dimethoxy-5-methyl-1,4-benzoquinone + 2-Methoxybenzyladenine <-> Adenine + Reduced acceptor + 2-Methoxybenzaldehyde
- H2O + O2 + 2-Methoxybenzyladenine <-> H2O + Adenine + 2-Methoxybenzaldehyde
- H2O + 2,3-Dimethoxy-5-methyl-1,4-benzoquinone + 3-Hydroxybenzyladenine <-> Adenine + 3-Hydroxybenzaldehyde + Reduced acceptor
- H2O + 2,3-Dimethoxy-5-methyl-1,4-benzoquinone + 3-Methoxybenzyladenine <-> Adenine + Reduced acceptor + 3-Methoxybenzaldehyde
- H2O + 2,3-Dimethoxy-5-methyl-1,4-benzoquinone + 4-Hydroxybenzyladenine <-> Adenine + 4-Hydroxybenzaldehyde + Reduced acceptor
- H2O + O2 + 4-Hydroxybenzyladenine <-> H2O + Adenine + 4-Hydroxybenzaldehyde
- H2O + 2,3-Dimethoxy-5-methyl-1,4-benzoquinone + 4-Methoxybenzyladenine <-> Adenine + Reduced acceptor + 4-Methoxybenzaldehyde
- H2O + O2 + 4-Methoxybenzyladenine <-> H2O + Adenine + 4-Methoxybenzaldehyde
- H2O + 6-Benzylaminopurine + 2,3-Dimethoxy-5-methyl-1,4-benzoquinone <-> Adenine + Benzaldehyde + Reduced acceptor
- H2O + 2,3-Dimethoxy-5-methyl-1,4-benzoquinone + 6-Benzylaminopurine riboside monophosphate <-> AMP + Benzaldehyde + Reduced acceptor
- H2O + 2,3-Dimethoxy-5-methyl-1,4-benzoquinone + Isopentenyladenine riboside <-> Adenosine + Reduced acceptor + 3-Methylbut-2-enal
- H2O + O2 + Isopentenyladenine riboside <-> H2O + Adenosine + 3-Methylbut-2-enal
- H2O + 2,3-Dimethoxy-5-methyl-1,4-benzoquinone + Isopentenyladenine riboside monophosphate <-> AMP + Reduced acceptor + 3-Methylbut-2-enal
- H2O + 2,3-Dimethoxy-5-methyl-1,4-benzoquinone + Kinetin <-> Adenine + Aldehyde + Reduced acceptor
- H2O + O2 + Kinetin <-> H2O + Adenine + Aldehyde
- H2O + N6-(delta2-Isopentenyl)-adenine + 2,3-Dimethoxy-5-methyl-1,4-benzoquinone <-> Adenine + Reduced acceptor + 3-Methylbut-2-enal
- H2O + N6-(delta2-Isopentenyl)-adenine + 2,3-Dimethoxy-5-methyl-6-(3-methyl-2-butenyl)-1,4-benzoquinone <-> Adenine + Reduced acceptor + 3-Methylbut-2-enal
- H2O + 2,6-Dichloroindophenol + N6-(delta2-Isopentenyl)-adenine <-> Adenine + Reduced acceptor + 3-Methylbut-2-enal
- H2O + 2-Coumarate + N6-(delta2-Isopentenyl)-adenine <-> Adenine + Reduced acceptor + 3-Methylbut-2-enal
- H2O + Caffeate + N6-(delta2-Isopentenyl)-adenine <-> Adenine + Reduced acceptor + 3-Methylbut-2-enal
- H2O + Cytochrome c + N6-(delta2-Isopentenyl)-adenine <-> Adenine + Reduced acceptor + 3-Methylbut-2-enal
- H2O + N6-(delta2-Isopentenyl)-adenine + Daphnoretin <-> Adenine + Reduced acceptor + 3-Methylbut-2-enal
- H2O + N6-(delta2-Isopentenyl)-adenine + Hydrocaffeic acid <-> Adenine + Reduced acceptor + 3-Methylbut-2-enal
- H2O + N6-(delta2-Isopentenyl)-adenine + Menadione <-> Adenine + Reduced acceptor + 3-Methylbut-2-enal
- H2O + O2 + N6-(delta2-Isopentenyl)-adenine <-> H2O + Adenine + 3-Methylbut-2-enal
- H2O + Phylloquinone + N6-(delta2-Isopentenyl)-adenine <-> Adenine + Reduced acceptor + 3-Methylbut-2-enal
- H2O + N6-(delta2-Isopentenyl)-adenine + Plantacyanin <-> Adenine + Reduced acceptor + 3-Methylbut-2-enal
- H2O + N6-(delta2-Isopentenyl)-adenine + Rosmaric acid <-> Adenine + Reduced acceptor + 3-Methylbut-2-enal
- H2O + Scopoletin + N6-(delta2-Isopentenyl)-adenine <-> Adenine + Reduced acceptor + 3-Methylbut-2-enal
- H2O + 1,4-Naphthoquinone + N6-(delta2-Isopentenyl)-adenine <-> Adenine + Reduced acceptor + 3-Methylbut-2-enal
- H2O + O2 + N-Methyl-isopentenyladenine <-> H2O + 3-Methylbut-2-enal + 6-Methylaminopurine
- H2O + 2,3-Dimethoxy-5-methyl-1,4-benzoquinone + N-Methyl-isopentenyladenine <-> Reduced acceptor + 3-Methylbut-2-enal + 6-Methylaminopurine
- Lauroyl-CoA + Ferricenium hexafluorophosphate <-> 2-trans-Dodecenoyl-CoA + Ferrocenium hexafluorophosphate